MNXR103481: RE0919

Reaction: (2S,3R,4S,5S,6S)-6-(4-{4-[(2R)-2-amino-2-carboxyethyl]phenoxy}-2,6-diiodophenoxy)-3,4,5-trihydroxyoxane-2-carboxylic acid + UDP = UDP-alpha-D-glucuronate + 3',5'-diiodo-L-thyronine
Mass and charge balanced.
Compounds:
- (2S,3R,4S,5S,6S)-6-(4-{4-[(2R)-2-amino-2-carboxyethyl]phenoxy}-2,6-diiodophenoxy)-3,4,5-trihydroxyoxane-2-carboxylic acid (MNXM1101985; chebi:185123), C21H21I2NO10, charge 0, SMILES N[C@H](CC1=CC=C(OC2=CC(I)=C(O[C@@H]3O[C@H](C(=O)O)[C@H](O)[C@H](O)[C@@H]3O)C(I)=C2)C=C1)C(=O)O
- UDP (MNXM1102128; chebi:58223), C9H11N2O12P2, charge -3, SMILES O=C1C=CN([C@@H]2O[C@H](COP(=O)([O-])OP(=O)([O-])[O-])[C@@H](O)[C@H]2O)C(=O)N1
- UDP-alpha-D-glucuronate (MNXM1104890; chebi:58052), C15H19N2O18P2, charge -3, SMILES O=C1C=CN([C@@H]2O[C@H](COP(=O)([O-])OP(=O)([O-])O[C@H]3O[C@H](C(=O)[O-])[C@@H](O)[C@H](O)[C@H]3O)[C@@H](O)[C@H]2O)C(=O)N1
- 3',5'-diiodo-L-thyronine (MNXM741805; biggM:CE2872), C15H13I2NO4, charge 0, SMILES [NH3+][C@H](CC1=CC=C(OC2=CC(I)=C(O)C(I)=C2)C=C1)C(=O)[O-]

The same reaction in each source database:
- BiGG RE0919R (RE0919): H+ + UDP C9H11N2O12P2 + 3',5'-diiodo-L-thyronine-beta-D-glucuronoside = UDP-D-glucuronate + 3',5'-diiodo-L-thyronine
- VMH RE0919C: UDP-D-glucuronate + 3,5-diiodo-L-thyronine => h + UDP + 3,5-diiodo-L-thyronine-beta-D-glucuronoside
- VMH RE0919R: UDP-D-glucuronate + 3,5-diiodo-L-thyronine => h + UDP + 3,5-diiodo-L-thyronine-beta-D-glucuronoside
